A biochemical reaction

## Equation
7-Deoxycylindrospermopsin + 2-Oxoglutarate + Oxygen <=> Cylindrospermopsin + Succinate + CO2

## Compounds
- Oxygen (C00007, O2)
- CO2 (C00011, CO2)
- 2-Oxoglutarate (C00026, C5H6O5)
- Succinate (C00042, C4H6O4)
- Cylindrospermopsin (C19999, C15H21N5O7S)
- 7-Deoxycylindrospermopsin (C22221, C15H21N5O6S)

## Substrate-product pairs
- Cylindrospermopsin / 7-Deoxycylindrospermopsin (RC03550)

Name of this reaction: 7-deoxycylindrospermopsin,2-oxoglutarate:oxygen oxidoreductase (7-hydroxylating)
KEGG reaction R12509

## Enzymes
- 7-deoxycylindrospermopsin hydroxylase (EC 1.14.11.70)

## Cross-references
- RHEA: 18760
